TASOR (Homo sapiens): relations recorded in Comparative Toxicogenomics Database
This database curates links between chemicals and genes. Its gene-to-gene pairs are inferred by rule, often only because both genes are linked to the same chemical, so the cited papers may not show a direct effect.

TASOR has its expression controlled by NOG [PMID 27188386].
TASOR is affected by (-)-epigallocatechin 3-gallate [PMID 22079256]; Arsenic [PMID 25304211]; FR900359 [PMID 37730182]; Lactic Acid [PMID 30851411]; Selenium [PMID 19244175]; Vitamin E [PMID 19244175]; acrolein [PMID 32699268]; afimoxifene [PMID 16849584]; aflatoxin B1 [PMID 27153756]; aflatoxin M1 [PMID 30928695]; all-trans-retinoic acid [PMID 23724009]; alpha-pinene [PMID 32699268]; aristolochic acid A [PMID 33212167]; atrazine [PMID 22378314]; benzo[a]pyrene [PMID 27901495]; benzo[a]pyrene diol epoxide I [PMID 19150397]; bisphenol A [PMID 31601247]; butanal [PMID 26079696]; cadmium atom [PMID 35301059]; carbamazepine [PMID 24752500]; cisplatin [PMID 27392435]; cobalt dichloride [PMID 19376846]; copper(II) sulfate [PMID 19549813]; coumarin [PMID 35688186]; cyclosporin A [PMID 25562108].
TASOR is affected by diclofenac [PMID 24752500]; dorsomorphin [PMID 27188386]; formaldehyde [PMID 23649840]; hydrogen peroxide [PMID 18951874]; ivermectin [PMID 32959892]; nickel atom [PMID 25583101]; nickel dichloride [PMID 17312168]; ozone [PMID 32699268]; paracetamol [PMID 21420995]; phenylmercury acetate [PMID 26272509, 27188386]; potassium chromate [PMID 22079256]; quercetin [PMID 21632981]; tert-butyl hydroperoxide [PMID 15336504]; urethane [PMID 28818685]; valproic acid [PMID 23179753, 24383497, 24935251, 25979313, 26272509, 27188386 and 2 more]; volatile organic compound [PMID 32699268].